Pathway: glycine biosynthesis
Organism: Leptospira biflexa serovar Patoc (strain Patoc 1 / Ames)

Class: Amino-acid biosynthesis

Sub-pathway: glycine from L-serine
Step 1 of 1: Serine hydroxymethyltransferase, gene glyA (LBF_0974), UniProt B0SEF8, EC 2.1.2.1
  (6R)-5,10-methylene-5,6,7,8-tetrahydrofolate + glycine + H2O = (6S)-5,6,7,8-tetrahydrofolate + L-serine [RHEA:15481]
  Cofactors: pyridoxal 5'-phosphate
  Location: Cytoplasm
  Function: Catalyzes the reversible interconversion of serine and glycine with tetrahydrofolate (THF) serving as the one-carbon carrier. This reaction serves as the major source of one-carbon groups required for the biosynthesis of purines, thymidylate, methionine, and other important biomolecules. Also exhibits THF-independent aldolase activity toward beta-hydroxyamino acids, producing glycine and aldehydes, via a retro-aldol mechanism.
  Evidence for the pathway: by sequence model
